Participants:
- (13S,14R)-13-O-acetyl-1,8-dihydroxy-N-methylcanadine [(13S,14R)-1,8-dihydroxy-13-O-acetyl-N-methylcanadine]: CHEBI:141642; formula C23H26NO8, charge 1; SMILES COc1ccc2c(c1OC)C(O)[N+]1(C)CCc3cc4c(c(O)c3[C@@H]1[C@H]2OC(C)=O)OCO4
- 3-O-acetyl-4'-O-demethylpapaveroxine: CHEBI:141643; formula C23H25NO8, charge 0; SMILES COc1ccc([C@H](OC(C)=O)[C@H]2c3c(cc4c(c3O)OCO4)CCN2C)c(C=O)c1OC
- H(+) [hydron]: CHEBI:15378; formula H, charge 1; SMILES [H+]
Reaction SMILES (left to right): [H][C@]12C3=C(\O)C4=C(\C=C/3CC[N+]1(C)C(O)C1=C(C=CC(OC)=C1OC)[C@@H]2OC(C)=O)OCO4>>[H][C@]1([C@@H](OC(C)=O)C2=C(C=O)C(OC)=C(OC)C=C2)C2=C(\O)C3=C(\C=C/2CCN1C)OCO3.[H+]
Status: approved, chemically balanced.

Literature: PMID:29610307, PMID:29723437, PMID:25485687

These participants make up RHEA:57392: (13S,14R)-13-O-acetyl-1,8-dihydroxy-N-methylcanadine = 3-O-acetyl-4'-O-demethylpapaveroxine + H(+)
Cross-references: MetaCyc RXN-13809
Comment: This reaction can occur spontaneously
